Lrfn3 (MGI:MGI:2442512)
GO-CAM causal activity model. Organism: Mus musculus.

Other statements:
- Lrfn3 (located in cell surface) [direct assay: PMID 16828986]